Organism: Mus musculus

Receptors in cell-cell communication lists:
- Agr2 (Anterior gradient protein 2 homolog): listed by Cain 2020, CellTalkDB, LIANA mouse consensus, OmniPath ligrecextra, Skelly 2018; PMID 25646014, 20888340, 32140067, 12592373

Ligand: Lypd3
Protein name: Ly6/PLAUR domain-containing protein 3